L-methionine biosynthesis via salvage pathway in Marinomonas sp. (strain MWYL1)

Class: Amino-acid biosynthesis

Sub-pathway: S-methyl-5-thio-alpha-D-ribose 1-phosphate from S-methyl-5'-thioadenosine (hydrolase route)
Step 1 of 2: 5'-methylthioadenosine/S-adenosylhomocysteine nucleosidase, gene mtnN (Mmwyl1_4313), UniProt A6W3C9, EC 3.2.2.9
  S-adenosyl-L-homocysteine + H2O = S-(5-deoxy-D-ribos-5-yl)-L-homocysteine + adenine [RHEA:17805]
  S-methyl-5'-thioadenosine + H2O = 5-(methylsulfanyl)-D-ribose + adenine [RHEA:13617]
  5'-deoxyadenosine + H2O => 5-deoxy-D-ribose + adenine [RHEA:29859]
  Evidence for the pathway: by sequence model
